Pathway figure: Metabolic features of myeloma cells in the context of bone microenvironment: Implication for the pathophysiology and clinic of myeloma bone disease
Paper: Metabolic features of myeloma cells in the context of bone microenvironment: Implication for the pathophysiology and clinic of myeloma bone disease. Vincenzo Raimondi, et al. Front Oncol. 2022;12:1015402. PMC9608343, F1
Text mining of the figure suggests these Homo sapiens genes: PTH, RUNX2, WNT3A, WNT10B, PDF, MSC
Text mining of the figure suggests these Mus musculus genes: Pth, Runx2, Wnt3a, Wnt10b, Pdf, Msc

Caption: Metabolic features of osteoblasts. Representation of the main metabolic pathways in osteoblasts: glycolysis and glutamine metabolism. Intracellular energy metabolism relies on different feed-forward and negative feedback mechanisms. Osteoblasts take advantage of glucose metabolism to generate ATP through aerobic/anaerobic glycolysis or OXPHOS. Similarly, glutamine metabolism fuels the TCA cycle and boosts the OXPHOS pathway to generate additional ATP. GLUT, glucose transporter; HIF1-α, hypoxia-inducible factor-alpha; IGF-1, insulin-like growth factor-1; IGF1R, insulin like growth factor 1 receptor; LRP5, LDL receptor related protein 5; MSC, mesenchymal stromal cells; mTORC2, mTOR complex 2; OB, osteoblast; OXPHOS, oxidative phosphorylation; PI3K, phosphatidylInositol 3-kinase; PTH, parathyroid hormone; PTH1R, parathyroid hormone 1 receptor; RUNX2, runt-related transcription factor 2; TCA, tricarboxylic acid.
